UBLCP1 (ubiquitin-like domain containing CTD phosphatase 1)
Signalling relations curated in SPIKE. Organism: Homo sapiens.

- Interacts with: PSMD2 (Y2H) [PMID 17145710]; TSC22D4 (Y2H) [PMID 16189514, 17145710]